Reaction: IDH1 + Demeclocycline <-> Enzyme-inhibitor complex (SABIO-RK)
MetaNetX Reaction: MNXR172947